# Cav2.1 P/Q pore forming alpha 1A subunit (gene CACNA1A, UniProt A8Y829, BMDBP02796)

Organism: Bos taurus
Type: enzyme
General function: Involved in high voltage-gated calcium channel activity

## Associated metabolites
Calcium